Cysteine Metabolism in Lactococcus lactis subsp. cremoris MG1363
Subsystem of iNF517, a genome-scale metabolic model of Lactococcus lactis subsp. cremoris MG1363. It holds 4 reactions and 4 genes.

1. Cystathionine b-lyase (CYSTL), EC 4.4.1.8
   L-Cystathionine + H2O => L-Homocysteine + Ammonium + Pyruvate  (cytosol)
   Genes: LLMG_RS08915
   Rhea 13967, 13965; KEGG R01286; MetaNetX MNXR96469

2. Serine O-acetyltransferase (SERAT), EC 2.3.1.30
   Acetyl-CoA + L-Serine <=> O-Acetyl-L-serine + CoA  (cytosol)
   Genes: LLMG_RS10205
   Rhea 24560, 24563; KEGG R00586; MetaNetX MNXR104275

3. Cysteine synthase (CYSS), EC 2.5.1.47, 2.5.1.65
   O-Acetyl-L-serine + Hydrogen sulfide => Acetate + L-Cysteine + H+  (cytosol)
   Genes: LLMG_RS02585 or LLMG_RS08910
   Rhea 14829, 14831; KEGG R00897; MetaNetX MNXR97007

4. Cysteine Desulfhydrase (CYSDS), EC 4.4.1.28, 4.4.1.8, 4.4.1.1
   L-Cysteine + H2O => Hydrogen sulfide + Ammonium + Pyruvate  (cytosol)
   Genes: LLMG_RS08915
   Rhea 24932, 24931; KEGG R00782; MetaNetX MNXR96994